Reaction: 1-hexadecanoyl-2-(9Z-octadecenoyl)-sn-glycero-3-phosphocholine [side 1] + H(+) [side 2] + ADP [side 2] + phosphate [side 2] = 1-hexadecanoyl-2-(9Z-octadecenoyl)-sn-glycero-3-phosphocholine [side 2] + ATP [side 2] + H2O [side 2]
Mass and charge balanced. Transport between compartments.
Compounds:
- 1-hexadecanoyl-2-(9Z-octadecenoyl)-sn-glycero-3-phosphocholine (MNXM1108429; chebi:73001), C42H82NO8P, charge 0, SMILES CCCCCCCC/C=C\CCCCCCCC(=O)O[C@H](COC(=O)CCCCCCCCCCCCCCC)COP(=O)([O-])OCC[N+](C)(C)C
- H(+) (MNXM1; mnx:PROTON), H, charge 1, SMILES [H+]
- ADP (MNXM40333; chebi:456216), C10H12N5O10P2, charge -3, SMILES NC1=NC=NC2=C1N=CN2[C@@H]1O[C@H](COP(=O)([O-])OP(=O)([O-])[O-])[C@@H](O)[C@H]1O
- phosphate (MNXM9; chebi:43474), HO4P, charge -2, SMILES [H]OP(=O)([O-])[O-]
- ATP (MNXM3; chebi:30616), C10H12N5O13P3, charge -4, SMILES NC1=NC=NC2=C1N=CN2[C@@H]1O[C@H](COP(=O)([O-])OP(=O)([O-])OP(=O)([O-])[O-])[C@@H](O)[C@H]1O
- H2O (WATER; mnx:WATER), H2O, charge 0, SMILES [H]O[H]

The same reaction in each source database:
- ModelSEED: H2O [inside] + ATP [inside] + 1-Hexadecanoyl-2-(9Z-octadecenoyl)-sn-glycero-3-phosphocholine [inside] = ADP [inside] + Phosphate [inside] + H+ [inside] + 1-Hexadecanoyl-2-(9Z-octadecenoyl)-sn-glycero-3-phosphocholine [outside]

Names: Mg2+-ATPase; 3.6.3.1-RXN.ce.metaexp.CPD-8157_CPD-8157; ATP phosphohydrolase (phospholipid-flipping); aminophospholipid-transporting ATPase; flippase; phospholipid-translocating ATPase
EC numbers: 3.6.3.1 (Transferred entry: 7.6.2.1)
Source identifiers: ModelSEED rxn18221
MetaNetX MNXR174548
